CD1E: innate immunity interactions
Curated in InnateDB. Organism: Homo sapiens.

- EGR1 interacts with CD1E (physical association; CD1E dna). chromatin immunoprecipitation assay, prostate cancer cell line, PMID 19032775